# hsa-miR-32-5p

Organism: Homo sapiens
Source: DIANA-TarBase

Experimentally supported targets (177):
ARL5B, INSIG1, AARS1, EFCAB14, RBPJ, FAM135A, SAMD9L, MAN2A1, SOX4, VEZT, CNEP1R1, ZFP91, FZR1, TNFRSF13B, SZRD1, CD69, UBE2Q2, ANKHD1-EIF4EBP3, PAPSS2, FBXO34, NIBAN1, COX20, PRKCE, DTX2, MOAP1,
COX8A, EFR3A, BCL2L11, CPEB3, CREB3L2, APPL1, GATM, CEP135, PALLD, PCMTD1, EDEM3, FBXW7, TBL1XR1, ASH1L, TTC9, LPP, ZNF3, ZFC3H1, FOXJ3, DENND4B, PTGER4, STK39, SERP1, SIRT4, EIF5B,
PHTF2, SBNO1, MTMR9, UBIAD1, SNX13, RNF38, CPEB4, NFIC, CHD9, AURKA, FAR1, RGL1, DKK3, SLC9D1, ELOA, ZNF770, NCK2, IFIT2, DSTYK, KLF6, PHF10, ANO10, TRAM2, IFNAR2, NAA30,
CNTN1, FNDC3B, MMD, MTMR6, CTNNB1, AGO4, C21orf91, SLC4A4, NUFIP2, QKI, MIER1, SH3PXD2A, MCOLN2, ATOSA, CBX4, ZNF148, KLF4, RSBN1, HIPK3, DUSP5, RAB3B, NFAT5, BTG2, ZNF121, IKZF2,
TCF7L1, CCDC191, SMU1, GTF2A1, RREB1, SGK3, NECAP1, CTTNBP2NL, DNAJB9, GOLGA3, LZIC, TULP4, RABEP1, PIK3CB, GOLGA8A, DHRS7, ZNF470, ZC3H13, SIK2, SLC1A5, MCL1, MCMBP, FRY, MRPS21, GFPT2,
RPL11, GOLGA1, KIAA0040, IFI16, HBS1L, HYCC2, MYO18A, ITGAV, ARMC8, SRC, U2SURP, DDX3X, MED19, SRPRA, PRDM15, P3H3, RNF180, RIC1, KIAA0232, USP33, RAB8B, TMCC1, CLTA, ZCCHC2, SLC39A8,
LIN54, CNIH1, PHLPP2, ANP32E, ERGIC2, ELOVL4, PAPOLA, REV3L, ZNF107, ZNF551, UPF2, BCL11A, USP45, ZMYM2, LCP1, CCT6A, SERTAD3, JMY, USP9X, ENTPD4, TMEM25, ITPRID2, IL10RB, PHF20L1, ZNF24,
HNF1B, WAC
